Organism: Homo sapiens
Source: DisGeNet, disease

Members (12):
- ABCB1, COMT, DDC, DGCR8, DTNBP1, IFNA2, LMX1B, MAOA, NOS1, POMC, TRPC6, XK

Category: Mental disorders